Vinorelbine (INN)
KEGG drug D08680
Also called: Navelbine (TN)

Properties:
  Formula: C45H54N4O8
  Exact mass: 778.3942
  Mol weight: 778.9323

Efficacy:
  Antineoplastic, Tubulin polymerization inhibitor

Pathways of the targets:
  Gap junction (hsa04540)

Metabolism:
  Enzyme: CYP3A4

Class:
  Antineoplastic
  DG01965  Vinca alkaloid antineoplastic
  Metabolizing enzyme substrate
  DG01633  CYP3A/CYP3A4 substrate
  DG02913  CYP3A4 substrate

Classification:
  Anatomical Therapeutic Chemical (ATC) classification > L ANTINEOPLASTIC AND IMMUNOMODULATING AGENTS > L01 ANTINEOPLASTIC AGENTS > L01C PLANT ALKALOIDS AND OTHER NATURAL PRODUCTS > L01CA Vinca alkaloids and analogues > L01CA04 Vinorelbine
  Drug groups > Antineoplastic > DG01965  Vinca alkaloid antineoplastic > DG00692  Vinorelbine
  Drug groups > Metabolizing enzyme substrate > DG01633  CYP3A/CYP3A4 substrate > DG02913  CYP3A4 substrate > DG00692  Vinorelbine
  Target-based classification of drugs > Not elsewhere classified > Cellular process > Cytoskeleton > TUBB
  Drug metabolizing enzymes and transporters [br08309.html] > Drug metabolizing enzymes

Comment:
  Semisynthetic vinblastine derivative
  ATC code: L01CA04
  Chemical structure group: DG00692
  Product (DG00692): D01935<JP/US>

Cross-references:
  CAS: 71486-22-1
  PubChem: 96025363
  ChEBI: 480999
  LigandBox: D08680
  NIKKAJI: J328.171J
